A biochemical reaction

## Equation
S-(Phenylacetothiohydroximoyl)-L-cysteine + H2O <=> Phenylacetothiohydroximate + Pyruvate + Ammonia

## Compounds
* H2O (C00001, H2O)
* Ammonia (C00014, NH3)
* Pyruvate (C00022, C3H4O3)
* Phenylacetothiohydroximate (C03719, C8H9NOS)
* S-(Phenylacetothiohydroximoyl)-L-cysteine (C17237, C11H14N2O3S)

## Substrate-product pairs
* Pyruvate / S-(Phenylacetothiohydroximoyl)-L-cysteine (RC00488)
* Phenylacetothiohydroximate / S-(Phenylacetothiohydroximoyl)-L-cysteine (RC02265)

## Pathways
* Glucosinolate biosynthesis (map00966)
* Biosynthesis of secondary metabolites (map01110)
* 2-Oxocarboxylic acid metabolism (map01210)

The reaction described above: S-(phenylacetothiohydroximoyl)-L-cysteine phenylacetothiohydroximate-lyase (deaminating; pyruvate-forming)
KEGG reaction R08654

## Enzymes
* (EC 4.4.1.-)

## Orthologs
* S-alkyl-thiohydroximate lyase SUR1 (SUR1, RTY, K11819): Arabidopsis SUR1
